Candidate Homo sapiens genes, from OCR of the figure and alias matching: SP1, BMP2, BMP4, BMP7, E2F4

Caption: Regulation of cellular senescence by transforming growth factor β (TGF-β) signaling. TGF-β family proteins are able to promote cellular senescence in normal and tumor cells through multiple molecular mechanisms, including transcriptional induction of the expression of cell-cycle inhibitors, repression of telomerase expression, and convergent regulation with the p53 pathway.
Paper: TGF-β Family Signaling in the Control of Cell Proliferation and Survival. Yun Zhang, et al. Cold Spring Harb Perspect Biol. 2017 Apr;9(4):a022145. PMC5378054, F4
Pathway figure: Regulation of cellular senescence by transforming growth factor B (TGFB) signaling
